# exo-alpha-sialidase
EC 3.2.1.18
Class: Hydrolases > Glycosylases > Glycosidases, i.e. enzymes that hydrolyse O- and S-glycosyl compounds
Systematic name: acetylneuraminyl hydrolase
Also called: neuraminidase; sialidase; alpha-neuraminidase; acetylneuraminidase

Reaction
Hydrolysis of alpha-(2->3)-, alpha-(2->6)-, alpha-(2->8)- glycosidic linkages of terminal sialic acid residues in oligosaccharides, glycoproteins, glycolipids, colominic acid and synthetic substrates

Reactions in KEGG
Lactosylceramide + N-Acetylneuraminate <=> GM3 + H2O (R03491)
Galactosylceramide + N-Acetylneuraminate <=> GM4 + H2O (R04018)
N-Acetyl-D-galactosaminyl-(N-acetylneuraminyl)-D-galactosyl-D-glucosylceramide + H2O <=> GA2 + N-Acetylneuraminate (R04634)
D-Galactosyl-N-acetyl-D-galactosaminyl-(N-acetylneuraminyl)-D-galactosyl-D-glucosylceramide + N-Acetylneuraminate <=> N-Acetylneuraminyl-D-galactosyl-N-acetyl-D-galactosaminyl-(N-acetylneuraminyl)-D-galactosyl-D-glucosylceramide + H2O (R04650)
GT1b + N-Acetylneuraminate <=> GQ1 + H2O (R05115)
GT1b + H2O <=> GD1b + N-Acetylneuraminate (R05117)
GT1b + N-Acetylneuraminate <=> GQ1b + H2O (R05996)
GT1b + H2O <=> GD1b + N-Acetylneuraminate (R05998)
Lactosylceramide + N-Acetylneuraminate <=> GM3 + H2O (R05999)
GM2 + H2O <=> GA2 + N-Acetylneuraminate (R06012)
Galactosylceramide + N-Acetylneuraminate <=> GM4 + H2O (R06147)
GM1 + N-Acetylneuraminate <=> GD1a + H2O (R06253)

Pathways
Other glycan degradation (map00511)
Sphingolipid metabolism (map00600)
Metabolic pathways (map01100)

Comment
The enzyme does not act on 4-O-acetylated sialic acids. endo-alpha-Sialidase activity is listed as EC 3.2.1.129, endo-alpha-sialidase. See also EC 4.2.2.15 anhydrosialidase.

Orthologs
Influenza A/B virus neuraminidase (NA, K19392)
sialidase-2/3/4 (NEU2_3_4, K12357): human NEU3, NEU4, NEU2
sialidase (nanH, K23550)
sialidase-1 (NEU1, K01186): human NEU1
Respirovirus hemagglutinin-neuraminidase (HN, K19247)

History
EC 3.2.1.18 created 1961, modified 1999

References
Schauer R. Chemistry, metabolism, and biological functions of sialic acids. Adv Carbohydr Chem Biochem 40:131-234 (1982) PMID:6762816
Cabezas JA. Some questions and suggestions on the type references of the official nomenclature (IUB) for sialidase(s) and endosialidase. Biochem J 278 ( Pt 1):311-2 (1991) PMID:1883340
